Pathway figure: Increased efficacy of gefitinib on cisplatin-resistant wild-type epidermal growth factor receptor non-small cell lung cancer cells
Paper: Increased efficacy of gefitinib on cisplatin-resistant wild-type epidermal growth factor receptor non-small cell lung cancer cells. Amin Li, et al. Transl Cancer Res. 2020 Sep;9(9):5473-5483. PMC8798197, F5
Possible Homo sapiens genes, matched automatically to the figure's text: EGFR, PDK1, TSC1, TSC2, RHEB, BAD

Caption: Signal pathway of cisplatin-resistant cells sensitized to gefitinib.
